Pathway figure: Network Pharmacology of Red Ginseng (Part I): Effects of Ginsenoside Rg5 at Physiological and Sub-Physiological Concentrations
Paper: Network Pharmacology of Red Ginseng (Part I): Effects of Ginsenoside Rg5 at Physiological and Sub-Physiological Concentrations. Alexander Panossian, et al. Pharmaceuticals (Basel). 2021 Oct;14(10):999. PMC8537973, F10
Text mining of the figure suggests these Homo sapiens genes: ATF4, MMP2, JUN, NFKB2, TBL1XR1, VEGFB, SP1, JAK3, NRF1, SETD7, GNB3, RAP2A, MED13, HES1, PRKAG2, MMP11, PIK3C2B, PIK3R2, HRAS, AKT2, DLG4, GNA12, PDGFC, NDUFA10, SOD2, SDHC, IGF1, MED14, CCND1, PDIA3, MYL6, FOS, RHOA, ENG, HT
Text mining of the figure suggests these Mus musculus genes: Atf4, Mmp2, Jun, Nfkb2, Tbl1xr1, Vegfb, Sp1, Jak3, Nrf1, Setd7, Gnb3, Rap2a, Med13, Hes1, Cpl1, Prkag2, Mmp11, Pik3c2b, Pik3r2, Hras, Akt2, Dlg4, Gna12, Pdgfc, Ndufa10, Sod2, Sdhc, Igf1, Med14, Ccnd1, Pdia3, Myl6, Fos, Rhoa, am, tu, Eng, Om, Ht

Caption: Effect of Rg5 on estrogen receptors signaling pathway: (a) Heatmap of gene expression (in fold changes compared to control, red, upregulation and green, downregulation), after exposure with ginsenoside Rg5 at different concentrations; the 100 μM signature is shown in the leftmost column as solid red or green squares indicating genes that are upregulated downregulated, respectively; color intensity indicates the actual log-fold changes; (b) Rg5 in the concentration of 100 μM—predicted inhibition (blue) and activation (brown); (c) Rg5 in the concentration of 1 μM—predicted inhibition (blue) and activation (brown).
